Reaction: Pyruvate + Taurine <-> L-Alanine + Sulfoacetaldehyde (SABIO-RK)
Pathways: Metabolic pathways; Taurine and hypotaurine metabolism
KEGG Reaction: R05652
MetaNetX Reaction: MNXR109738
Rhea Reaction: 10422
MetaCyc Reaction: TAURINE-AMINOTRANSFERASE-RXN

Bilophila wadsworthia: taurine---pyruvate aminotransferase (EC 2.6.1.77), tpa (Q9APM5). Source: Biochemical and molecular characterization of taurine:pyruvate aminotransferase from the anaerobe Bilophila wadsworthia (PMID 11082195).
  - Taurine + Pyruvate => L-Alanine + Sulfoacetaldehyde; rate law Michaelis-Menten; pH 9, 35 °C; Vmax 1.7e-10 mol/s, concentration(Taurine) 0.01 M, Km(Pyruvate) 0.00082 M
  - Pyruvate + Taurine => Sulfoacetaldehyde + L-Alanine; rate law Michaelis-Menten; pH 9, 35 °C; Km(Taurine) 0.0071 M, Vmax 1.2e-09 mol/s, concentration(Pyruvate) 0.01 M